Type: synthetic organic

Targets:
- 5-HT2A receptor [HTR2A] (antagonist; pKi 6.3; human; PMID 15322733)
- 5-HT2B receptor [HTR2B] (antagonist; pKi 6.7; human; PMID 15322733)
- 5-HT2C receptor [HTR2C] (antagonist; pKi 8.1; human; PMID 15322733)

Ligand: SDZ SER-082